WDR62 (WD repeat domain 62)
Homo sapiens, PhosphoSitePlus regulatory sites

Protein type: Adaptor/scaffold
UniProt: O43379

Modified sites with a known effect (7):
- S32 phosphorylation: VPARRGQsSPPPAPP | process: cell cycle regulation | note: WDR62 regulation of the mitotic spindle; microtubule association | PMID 25501809; 26713495
- S33 phosphorylation: PARRGQSsPPPAPPI | process: cell cycle regulation | note: WDR62 regulation of the mitotic spindle; microtubule association | PMID 25501809; 26713495
- S49 phosphorylation: LRRRTRLsTASEETV | process: cell cycle regulation | note: WDR62 regulation of the mitotic spindle; S49/T50 is critical for spindle alignment and mitotic integrity; microtubule association | PMID 25501809; 26713495
- T50 phosphorylation: RRRTRLStASEETVQ | process: cell cycle regulation | note: WDR62 regulation of the mitotic spindle; S49/T50 is critical for spindle alignment and mitotic integrity; microtubule association | PMID 25501809; 26713495
- S52 phosphorylation: RTRLSTAsEETVQNR | process: cell cycle regulation | note: WDR62 regulation of the mitotic spindle | PMID 26713495
- S897 phosphorylation: KPESLENsILDSLEP | process: cell cycle regulation; cytoskeletal reorganization | note: assembles astral microtubules to control spindle orientation | PMID 28973348
- T1053 phosphorylation: PSSSLPQtPEQEKFL | function: activity, induced; protein degradation; molecular association, regulation; ubiquitination; intracellular localization; protein conformation | process: cell cycle regulation; cytoskeletal reorganization | protein binding: FBXW7 (induced) | PMID 25501809; 30566428; 34137789
